# Apelin Signaling (SMP0642520)

Organism: Homo sapiens
Category: Metabolite Pathway / Signaling

## Summary
The apelin receptor (APJ) is a member of the family A of G-protein coupled receptors (GPCR). Its functions are involved in many different physiological and pathological processes such as fluid homeostasis in addition to cardiovascular and metabolic disorders. The apelin/APJ pathway plays roles in many organs to regulate blood pressure, aid in cardiac contractility, maintain cardiac balance, cell proliferation, and inflammation. The pathway is initiated by the binding of apelin to the apelin receptor. All apelin isoforms are able to elicit a canonical G-mediated inhibition of adenylate cyclase resulting in the inhibition of cAMP. In addition, like most GPCRs, the apelin receptor engages with other G proteins that end in downstream activation of phospholipase C (PLC) and AMP-activated protein kinase (AMPK) pathways. These downstream pathway activations result in various physiological responses associated with the apelin pathway.

## Proteins
Guanine nucleotide-binding protein G(i) subunit alpha-1 (GNAI1, P63096); Adenylate cyclase type 1 (ADCY1, Q08828); cAMP-dependent protein kinase catalytic subunit beta (PRKACB, P22694); Hormone-sensitive lipase (LIPE, Q05469); Sodium/hydrogen exchanger 1 (SLC9A1, P19634); Nitric oxide synthase, endothelial (NOS3, P29474); Sodium/calcium exchanger 2 (SLC8A2, Q9UPR5)

## Genes in the diagram
GNB1, AKT3

## Compounds and other labels in the diagram
Calcium

## References
PMID 11230166, PMID 14702039, PMID 12853948, PMID 27108799, PMID 27668284